Propanoyl-CoA degradation: steps and enzymes across species

Class: Metabolic intermediate metabolism. Curated in 22 organisms.

Sub-pathway: succinyl-CoA from propanoyl-CoA
Step 1 of 3:
- Propionyl-CoA carboxylase alpha chain, mitochondrial (EC 6.4.1.3), 6 proteins: propanoyl-CoA + hydrogencarbonate + ATP = (S)-methylmalonyl-CoA + ADP + phosphate + H(+); butanoyl-CoA + hydrogencarbonate + ATP = (2S)-ethylmalonyl-CoA + ADP + phosphate + H(+)
- Propionyl-CoA carboxylase beta chain, mitochondrial (EC 6.4.1.3), 5 proteins: propanoyl-CoA + hydrogencarbonate + ATP = (S)-methylmalonyl-CoA + ADP + phosphate + H(+); butanoyl-CoA + hydrogencarbonate + ATP = (2S)-ethylmalonyl-CoA + ADP + phosphate + H(+)
- Propionyl-CoA carboxylase beta chain (EC 6.4.1.3), 4 proteins: propanoyl-CoA + hydrogencarbonate + ATP = (S)-methylmalonyl-CoA + ADP + phosphate + H(+)
- Propionyl-CoA carboxylase alpha chain (EC 6.4.1.3), 2 proteins: propanoyl-CoA + hydrogencarbonate + ATP = (S)-methylmalonyl-CoA + ADP + phosphate + H(+)
- Propionyl-CoA carboxylase, biotin carboxylase and biotin-carboxyl carrier subunit (EC 6.4.1.3, 6.3.4.14), 1 protein: propanoyl-CoA + hydrogencarbonate + ATP = (S)-methylmalonyl-CoA + ADP + phosphate + H(+); N(6)-biotinyl-L-lysyl-[protein] + hydrogencarbonate + ATP = N(6)-carboxybiotinyl-L-lysyl-[protein] + ADP + phosphate + H(+)
- Propionyl-CoA carboxylase, carboxyltransferase subunit (EC 6.4.1.3), 1 protein: propanoyl-CoA + hydrogencarbonate + ATP = (S)-methylmalonyl-CoA + ADP + phosphate + H(+)
- Propionyl-CoA carboxylase, protein PccX subunit (EC 6.4.1.3), 1 protein: propanoyl-CoA + hydrogencarbonate + ATP = (S)-methylmalonyl-CoA + ADP + phosphate + H(+)
- Putative propionyl-CoA carboxylase beta chain (EC 6.4.1.3), 1 protein: propanoyl-CoA + hydrogencarbonate + ATP = (S)-methylmalonyl-CoA + ADP + phosphate + H(+)
Step 3 of 3:
- Probable methylmalonyl-CoA mutase small subunit (EC 5.4.99.2), 3 proteins: (R)-methylmalonyl-CoA = succinyl-CoA
- Methylmalonyl-CoA mutase small subunit (EC 5.4.99.2), 3 proteins: (R)-methylmalonyl-CoA = succinyl-CoA
- Methylmalonyl-CoA mutase (EC 5.4.99.2), 2 proteins: (R)-methylmalonyl-CoA = succinyl-CoA
- Probable methylmalonyl-CoA mutase large subunit (EC 5.4.99.2), 1 protein: (R)-methylmalonyl-CoA = succinyl-CoA
